Synthesis of Nitrogen Heterocycles Using Samarium(II) Iodide. Shicheng Shi, et al. Molecules. 2017 Nov;22(11):2018. PMC6150357

(A) SmI2-Promoted Reductive Deamination of α-Amino Esters and Ketones; (B) Synthesis of Chiral Piperidines by Fragmentation/Cyclization Pathway.

Automatic matches of the figure's words to Homo sapiens gene names (unchecked): ADCY3, ADCY1, ADCY10, ADCY5, ADCY8, ADCY9, SI, ADCY4, ADCY6, ADCY2, BOC, ADCY7
